EC 4.4.1.16: selenocysteine lyase (BRENDA) (part 1 of 2)
BRENDA pathways: selenocysteine biosynthesis
KEGG pathways: Selenocompound metabolism

Mihara, H.; Fujii, T.; Kato, S.; Kurihara, T.; Hata, Y.; Esaki, N. Structure of external aldimine of Escherichia coli CsdB, an IscS/NifS homolog: implications for its specificity toward selenocysteine (2002), J. Biochem., 131, 679-685.
Organisms: Escherichia coli
Natural substrates and products: L-selenocysteine + reduced acceptor -> selenide + L-alanine + acceptor
Substrates and products: L-selenocysteine + reduced acceptor -> selenide + L-alanine + acceptor (enzyme bound pyridoxal 5'-phosphate serves as acceptor); traces of activity with L-cysteine
Cofactors: pyridoxal 5'-phosphate (required)
Variants: H123A (only 1% of activity remaining compared to wild type, contributes to stabilization of pyridoxal 5'-phospahte); H55A (no effect on activity); R379A (less than 1% of activity remaining compared to wild type)
Crystal structure: hanging drop vapor diffusion method

Mihara, H.; Kurihara, T.; Yoshimura, T.; Esaki, N. Kinetic and mutational studies of three NifS homologs from Escherichia coli: mechanistic difference between L-cysteine desulfurase and L-selenocysteine lyase reactions (2000), J. Biochem., 127, 559-567.
Organisms: Escherichia coli
Natural substrates and products: L-selenocysteine + reduced acceptor -> selenide + L-alanine + acceptor
Substrates and products: L-cysteine sulfinic acid + reduced acceptor -> SO2 + L-alanine + acceptor; L-selenocysteine + reduced acceptor -> selenide + L-alanine + acceptor (enzyme bound pyridoxal 5'-phosphate serves as acceptor); traces of activity with L-cysteine
Cofactors: pyridoxal 5'-phosphate (required)
Activators (+): pyruvate
KM: 2.6 mM for L-selenocysteine (in the presence of pyruvate, pH 7.5); 30 mM for L-cysteine sulfinate (in the presence of pyruvate, pH 7.5)
Variants: C364A (increased activity towards L-selenocysteine and L-cysteine sulfinate, activity toward L-cysteine was completely abolished)
Purification: overexpressed protein
Names used: two other proteins (CDS and IscS) with activity towards L-selenocysteine identified that are much less specific

Esaki, N.; Nakamura, T.; Tanaka, H.; Soda, K. Selenocysteine lyase, a novel enzyme that specifically acts on selenocysteine (1982), J. Biol. Chem., 257, 4386-4391.
Organisms: Bos taurus, Canis lupus familiaris, Cavia porcellus, Felis catus, Mus musculus, Oryctolagus cuniculus, Platyrrhini, Rattus norvegicus, Sus scrofa
Natural substrates and products: L-selenocysteine + reduced acceptor -> selenide + L-alanine + acceptor [Cavia porcellus, Mus musculus, Rattus norvegicus, Bos taurus, Oryctolagus cuniculus, Canis lupus familiaris, Felis catus, Platyrrhini]; L-selenocysteine + reduced acceptor -> selenide + L-alanine + acceptor (most likely metabolizes small amounts of selenocysteine in tissue) [Sus scrofa]
Substrates and products: L-selenocysteine + reduced acceptor -> selenide + L-alanine + acceptor (product: H2Se detected as product) [Sus scrofa]
Cofactors: pyridoxal 5'-phosphate (required) [Cavia porcellus, Mus musculus, Rattus norvegicus, Sus scrofa, Bos taurus, Oryctolagus cuniculus, Canis lupus familiaris, Felis catus, Platyrrhini]; pyridoxal 5'-phosphate (completely inactive when cofactor is removed, can not be replaced by vitamin B6 derivatives) [Sus scrofa]
Inhibitors (-): L-cysteine (competitive) [Sus scrofa]
Ki: 1 mM for L-cysteine (pH 8.5, 37°C) [Sus scrofa]
KM: 0.83 mM for L-selenocysteine (pH 8.5, 37°C) [Sus scrofa]
Specific activity: 37 µmol/min/mg (purified enzyme, pH 8.5, 37°C) [Sus scrofa]
Source tissue: adrenal gland [Rattus norvegicus, Sus scrofa]; brain (low activity) [Rattus norvegicus, Canis lupus familiaris]; heart [Sus scrofa]; heart (low activity) [Rattus norvegicus, Canis lupus familiaris]; kidney (highest activity) [Cavia porcellus, Mus musculus, Rattus norvegicus, Sus scrofa, Oryctolagus cuniculus, Canis lupus familiaris, Felis catus]; liver (highest activity) [Cavia porcellus, Mus musculus, Rattus norvegicus, Sus scrofa, Bos taurus, Oryctolagus cuniculus, Canis lupus familiaris, Felis catus, Platyrrhini]; lung [Rattus norvegicus, Canis lupus familiaris]; no activity in fat and blood [Rattus norvegicus]; muscle [Sus scrofa]; muscle (low activity) [Rattus norvegicus]; pancreas (low activity) [Mus musculus, Oryctolagus cuniculus]; pancreas (high activity) [Rattus norvegicus, Canis lupus familiaris]; spleen [Rattus norvegicus, Canis lupus familiaris]; testis (low activity) [Rattus norvegicus]; thymus [Rattus norvegicus, Canis lupus familiaris]
Subunits: dimer (2 * 48000, SDS-PAGE) [Sus scrofa]
Molecular weight: 48000 Da (SDS-PAGE) [Sus scrofa]; 85000 Da (sedimentation equilibrium centrifugation) [Sus scrofa]; 93000 Da (gel filtration) [Sus scrofa]
pH optimum: 9 [Sus scrofa]
Thermal stability: 50 °C (50% of activity lost within 30 min) [Sus scrofa]
Stability: 1% bovine serum albumin, 20% sucrose or 20% glycerol protects against inactivation, highly diluted samples sensitive to freezing [Sus scrofa]
Storage: -20°C, 20% sucrose, stable [Sus scrofa]

Chocat, P.; Esaki, N.; Tanizawa, K.; Nakamura, T.; Tanaka, H.; Soda, K. Purification and characterization of selenocysteine beta-lyase from Citrobacter freundii (1985), J. Bacteriol., 163, 669-676.
Organisms: Citrobacter freundii
Natural substrates and products: L-selenocysteine + reduced acceptor -> selenide + L-alanine + acceptor
Substrates and products: beta-chloro-L-alanine -> NH3 + pyruvate + chloride (alpha,beta elimination, irreversible inactivation of enzyme during the course of reaction); L-selenocysteine + reduced acceptor -> selenide + L-alanine + acceptor (strictly specific, no activity with D-isomer, enzyme is inativated during course of reaction, inactivation can be prevented by addition of alpha-keto acids; product: formation of H2Se by nonenzymatic reduction of elemental selenium in presence of dithiothreitol); L-selenocysteine + reduced acceptor -> selenide + L-alanine + acceptor (enzyme bound pyridoxal 5'-phosphate serves as acceptor; product: formation of H2Se by nonenzymatic reduction of elemental selenium in presence of dithiothreitol)
Cofactors: pyridoxal 5'-phosphate (required); pyridoxal 5'-phosphate (1 mol bound per mol enzyme (subunit))
Activators (+): alpha-Keto acids (restore activity during reaction)
Inhibitors (-): beta-chloro-L-alanine (irreversible); Hg2+; iodoacetamide (1 mM, complete inactivation within 3 h); iodoacetic acid (1 mM, complete inactivation within 3 h); L-cysteine (competitive); L-cysteine methyl ester (competitive); N-ethylmaleimide (1 mM, complete inactivation within 3 h); NaBH4 (irreversible); Ni2+; Pb2+; Zn2+
Ki: 0.6 mM for L-cysteine methyl ester (pH 7.2); 0.65 mM for L-cysteine (pH 7.2); 2.5 mM for beta-chloro-L-alanine (pH 7.2)
KM: 0.95 mM for L-selenocysteine (pH 7.2); 3.1 mM for beta-chloro-L-alanine (pH 7.2)
Localisation: cytoplasm
Subunits: monomer (1 * 64000, SDS-PAGE)
Molecular weight: 63000 Da (HPLC gel filtration); 64000 Da (SDS-PAGE)
pH optimum: 7
pH range: 5.5-9
Stability: labile during purification, 0.1% 2-mercaptoethanol, 1 mM dithiothreitol or 1 M sucrose stabilizes activity
Storage: -20°C, 1 month, 60% loss of activity

Esaki, N.; Karai, N.; Nakamura, T.; Tanaka, H.; Soda, K. Mechanism of reactions catalyzed by selenocysteine beta-lyase (1985), Arch. Biochem. Biophys., 238, 418-423.
Organisms: Sus scrofa
Natural substrates and products: L-selenocysteine + reduced acceptor -> selenide + L-alanine + acceptor
Substrates and products: L-selenocysteine + reduced acceptor -> selenide + L-alanine + acceptor (enzyme bound pyridoxal 5'-phosphate serves as acceptor; product: enzyme bound pyridoxamine 5'-phosphate formed during reaction, regeneration of enzyme by addition of an alpha-keto acid); L-selenocysteine + reduced acceptor -> selenide + L-alanine + acceptor (enzyme bound pyridoxal 5'-phosphate serves as acceptor; product: formation of H2Se by nonenzymatic reduction of elemental selenium in presence of dithiothreitol); L-selenocysteine + reduced acceptor -> selenide + L-alanine + acceptor (enzyme is inativated during course of reaction without addition of pyridoxal 5'-phosphate; product: enzyme bound pyridoxamine 5'-phosphate formed during reaction, regeneration of enzyme by addition of an alpha-keto acid); L-selenocysteine + reduced acceptor -> selenide + L-alanine + acceptor (enzyme is inativated during course of reaction without addition of pyridoxal 5'-phosphate; product: formation of H2Se by nonenzymatic reduction of elemental selenium in presence of dithiothreitol); no activity with L-cysteine
Cofactors: pyridoxal 5'-phosphate (required)
Activators (+): alpha-Keto acids (restore activity during reaction)
Inhibitors (-): L-cysteine (competitive)
KM: 0.52 mM for L-selenocysteine (pH 8.5)
Source tissue: liver

Esaki, N.; Soda, K. Selenocysteine beta-lyase from Citrobacter freundii (1987), Methods Enzymol., 143, 493-496.
Organisms: Citrobacter freundii, Citrobacter freundii IRC 0070
Natural substrates and products: L-selenocysteine + reduced acceptor -> selenide + L-alanine + acceptor [Citrobacter freundii, Citrobacter freundii IRC 0070]
Substrates and products: beta-chloro-L-alanine -> NH3 + pyruvate + chloride (alpha,beta elimination, irreversible inactivation of enzyme during the course of reaction) [Citrobacter freundii, Citrobacter freundii IRC 0070]; no activity with L-cysteine [Citrobacter freundii, Citrobacter freundii IRC 0070]
Cofactors: pyridoxal 5'-phosphate (required) [Citrobacter freundii]; pyridoxal 5'-phosphate (1 mol bound per mol enzyme (subunit)) [Citrobacter freundii]
Inhibitors (-): beta-chloro-L-alanine [Citrobacter freundii]; Hg2+ [Citrobacter freundii]; iodoacetamide (1 mM, complete inactivation within 3 h) [Citrobacter freundii]; iodoacetic acid (1 mM, complete inactivation within 3 h) [Citrobacter freundii]; L-cysteine [Citrobacter freundii]; L-cysteine methyl ester [Citrobacter freundii]; N-ethylmaleimide (1 mM, complete inactivation within 3 h) [Citrobacter freundii]; NaBH4 [Citrobacter freundii]; Ni2+ [Citrobacter freundii]; Pb2+ [Citrobacter freundii]; Zn2+ [Citrobacter freundii]
Ki: 0.6 mM for L-cysteine methyl ester [Citrobacter freundii]; 2.5 mM for beta-chloro-L-alanine [Citrobacter freundii]
KM: 0.95 mM for L-selenocysteine [Citrobacter freundii]
Specific activity: 6.47 µmol/min/mg (purified enzyme) [Citrobacter freundii]
Subunits: monomer (1 * 64000, SDS-PAGE) [Citrobacter freundii]
Molecular weight: 63000 Da (HPLC gel filtration) [Citrobacter freundii]; 64000 Da (SDS-PAGE) [Citrobacter freundii]
pH optimum: 7 [Citrobacter freundii]
Stability: labile during purification, 0.1% 2-mercaptoethanol, 1 mM dithiothreitol or 1 M sucrose stabilizes activity [Citrobacter freundii]
Storage: -20°C, 1 month, 60% loss of activity [Citrobacter freundii]

Esaki, N.; Soda, K. Selenocysteine beta-lyase (porcine) (1987), Methods Enzymol., 143, 415-418.
Organisms: Sus scrofa
Natural substrates and products: L-selenocysteine + reduced acceptor -> selenide + L-alanine + acceptor
Cofactors: pyridoxal 5'-phosphate (required)
Inhibitors (-): L-cysteine
Ki: 1 mM for L-cysteine (pH 8.5, 37°C)
KM: 0.83 mM for L-selenocysteine (pH 8.5, 37°C)
Specific activity: 37 µmol/min/mg (purified enzyme, pH 8.5, 37°C)
Source tissue: liver
Subunits: dimer (2 * 48000, SDS-PAGE)
Molecular weight: 48000 Da (SDS-PAGE); 85000 Da (sedimentation equilibrium centrifugation); 93000 Da (gel filtration)
Stability: 1% bovine serum albumin, 20% sucrose or 20% glycerol protects against inactivation, highly diluted samples sensitive to freezing
Storage: -20°C, 20% sucrose, stable

Daher, R.; Van Lente, F. Characterization of selenocysteine lyase in human tissues and its relationship to tissue selenium concentrations (1992), J. Trace Elem. Electrolytes Health Dis., 6, 189-194.
Organisms: Homo sapiens, Sus scrofa
Natural substrates and products: L-selenocysteine + reduced acceptor -> selenide + L-alanine + acceptor [Homo sapiens, Sus scrofa]
Substrates and products: L-selenocysteine + reduced acceptor -> selenide + L-alanine + acceptor (product: H2Se detected as product) [Homo sapiens, Sus scrofa]
Cofactors: pyridoxal 5'-phosphate (required) [Homo sapiens, Sus scrofa]
Inhibitors (-): L-cysteine (noncompetitive) [Homo sapiens, Sus scrofa]
Ki: 5.85 mM for L-cysteine [Homo sapiens, Sus scrofa]
KM: 0.5 mM for L-selenocysteine [Homo sapiens, Sus scrofa]
Source tissue: adrenal gland [Homo sapiens, Sus scrofa]; heart [Homo sapiens, Sus scrofa]; kidney [Homo sapiens, Sus scrofa]; liver [Homo sapiens, Sus scrofa]; muscle [Homo sapiens, Sus scrofa]

Mihara, H.; Maeda, M.; Fujii, T.; Kurihara, T.; Hata, Y.; Esaki, N. A nifS-like gene, csdB, encodes an Escherichia coli counterpart of mammalian selenocysteine lyase. Gene cloning, purification, characterization and preliminary X-ray crystallographic studies (1999), J. Biol. Chem., 274, 14768-14772.
Organisms: Escherichia coli
Protein: stain K-12 ICR130
Natural substrates and products: L-selenocysteine + reduced acceptor -> selenide + L-alanine + acceptor (probably functions as selenide delivery system)
Substrates and products: L-cysteine sulfinic acid + reduced acceptor -> SO2 + L-alanine + acceptor (approx. 15% of activity with L-selenocysteine); L-selenocysteine + reduced acceptor -> selenide + L-alanine + acceptor; traces of activity with L-cysteine, L-selenocystine, L-cystine and L-aspartic acid
Cofactors: pyridoxal 5'-phosphate (required); pyridoxal 5'-phosphate (1 mol bound per mol enzyme (subunit))
Specific activity: 5.6 µmol/min/mg (purified enzyme, pH 7.5, 37°C)
Subunits: dimer (2 * 43000, SDS-PAGE)
Molecular weight: 43000 Da (SDS-PAGE); 44440 Da (calculated from amino acid sequence); 88000 Da (gel filtration)
pH optimum: 6.5-7.5
Crystal structure: hanging drop vapor diffusion method
Cloning: expressed in Escherichia coli JM109
Purification: overexpressed protein
Names used: two other proteins (CDS and IscS) with activity towards L-selenocysteine identified that are much less specific

Mihara, H.; Kurihara, T.; Watanabe, T.; Yoshimura, T.; Esaki, N. cDNA cloning, purification, and characterization of mouse liver selenocysteine lyase. Candidate for selenium delivery protein in selenoprotein synthesis (2000), J. Biol. Chem., 275, 6195-6200.
Organisms: Mus musculus, Sus scrofa
Protein: Scly (Q9JLI6) [Mus musculus]
Natural substrates and products: L-selenocysteine + reduced acceptor -> selenide + L-alanine + acceptor (probably functions as selenide delivery system) [Sus scrofa, Mus musculus]; L-selenocysteine + reduced acceptor -> selenide + L-alanine + acceptor (most likely metabolizes small amounts of selenocysteine in tissue) [Sus scrofa, Mus musculus]
Substrates and products: L-cysteine sulfinic acid + reduced acceptor -> SO2 + L-alanine + acceptor (less than 10% of activity) [Mus musculus]; L-selenocysteine + reduced acceptor -> selenide + L-alanine + acceptor [Sus scrofa, Mus musculus]; traces of activity with L-cysteine [Mus musculus]
Cofactors: pyridoxal 5'-phosphate (required) [Sus scrofa, Mus musculus]
KM: 8.6 mM for L-cysteine sulfinate (pH 9.0, 37°C) [Mus musculus]; 9.9 mM for L-selenocysteine (pH 9.0, 37°C) [Mus musculus]
kcat: 0.35 s-1 for L-cysteine sulfinate (pH 9.0, 37°C) [Mus musculus]; 46 s-1 for L-selenocysteine (pH 9.0, 37°C) [Mus musculus]
Specific activity: 29 µmol/min/mg (purified enzyme, pH 7.4) [Mus musculus]
Localisation: cytoplasm [Mus musculus]
Source tissue: brain [Mus musculus]; heart [Sus scrofa, Mus musculus]; kidney [Sus scrofa, Mus musculus]; liver [Sus scrofa, Mus musculus]; lung [Mus musculus]; spleen [Mus musculus]; stomach [Mus musculus]; testis [Mus musculus]
Subunits: dimer [Sus scrofa]; dimer (2 * 47000, SDS-PAGE) [Mus musculus]
Molecular weight: 47000 Da (SDS-PAGE) [Mus musculus]; 47200 Da (calculated from amino acid sequence) [Mus musculus]; 105000 Da (gel filtration) [Mus musculus]
pH optimum: 9 [Sus scrofa, Mus musculus]
Cloning: expressed in Escherichia coli BL21(DE3) [Mus musculus]
Purification: overexpressed protein [Mus musculus]

Fujii, T.; Maeda, M.; Mihara, H.; Kurihara, T.; Esaki, N.; Hata, Y. Structure of a NifS homologue: X-ray structure analysis of CsdB, an Escherichia coli counterpart of mammalian selenocysteine lyase (2000), Biochemistry, 39, 1263-1273.
Organisms: Escherichia coli
Protein: sufS (P77444)
Natural substrates and products: L-selenocysteine + reduced acceptor -> selenide + L-alanine + acceptor
Substrates and products: L-selenocysteine + reduced acceptor -> selenide + L-alanine + acceptor (enzyme bound pyridoxal 5'-phosphate serves as acceptor); L-selenocysteine + reduced acceptor -> selenide + L-alanine + acceptor (three different reaction schemes suggested)
Cofactors: pyridoxal 5'-phosphate (required)
Subunits: dimer (crystal structure analysis)
Crystal structure: hanging drop vapor diffusion method

Mihara, H.; Esaki, N. Selenocysteine lyase from mouse liver (2002), Methods Enzymol., 347, 198-203.
Organisms: Mus musculus
Protein: Scly (Q9JLI6)
Natural substrates and products: L-selenocysteine + reduced acceptor -> selenide + L-alanine + acceptor
Substrates and products: L-cysteine sulfinic acid + reduced acceptor -> SO2 + L-alanine + acceptor; traces of activity with L-cysteine
Cofactors: pyridoxal 5'-phosphate (required)
Inhibitors (-): hydroxylamine (almost completely reversible by dialysis against pyridoxal 5'-phosphate); NaBH4 (irreversible)
KM: 8.6 mM for L-cysteine sulfinate (pH 9.0, 37°C); 9.9 mM for L-selenocysteine (pH 9.0, 37°C)
kcat: 0.35 s-1 for L-cysteine sulfinate (pH 9.0, 37°C); 46 s-1 for L-selenocysteine (pH 9.0, 37°C)
Localisation: cytoplasm
Source tissue: brain; heart; kidney; liver; lung; spleen; stomach; testis
Subunits: dimer (2 * 47000, SDS-PAGE)
Molecular weight: 47000 Da (SDS-PAGE); 47200 Da (calculated from amino acid sequence); 105000 Da (gel filtration)
Storage: -80°C, purified enzyme, stable for several weeks
Cloning: expressed in Escherichia coli BL21(DE3)
Purification: overexpressed protein

Garifullina, G.F.; Owen, J.D.; Lindblom, S.D.; Tufan, H.; Pilon, M.; Pilon-Smits, E.A.H. Expression of a mouse selenocysteine lyase in Brassica juncea chloroplasts affects selenium tolerance and accumulation (2003), Physiol. Plant., 118, 538-544.
Organisms: Mus musculus
Natural substrates and products: L-selenocysteine + reduced acceptor -> selenide + L-alanine + acceptor
Cofactors: pyridoxal 5'-phosphate (required)
Cloning: expressed in Brassica juncea using Agrobacterium tumefaciens to introduce genetic sequence, transformation results in enhanced enzyme activity but decreased Se tolerance

Pilon, M.; Owen, J.D.; Garifullina, G.F.; Kurihara, T.; Mihara, H.; Esaki, N.; Pilon-Smits, E.A. Enhanced selenium tolerance and accumulation in transgenic Arabidopsis expressing a mouse selenocysteine lyase (2003), Plant Physiol., 131, 1250-1257.
Organisms: Mus musculus
Natural substrates and products: L-selenocysteine + reduced acceptor -> selenide + L-alanine + acceptor
Cofactors: pyridoxal 5'-phosphate (required)
Cloning: expressed in chloroplasts and cytosol of Arabidopsis sp., enhanced Se tolerance when enzyme is expressed in cytosol, decreased Se tolerance when expressed in chloroplasts
Application: degradation (transgenic plants could be used for decontamination of high Se soil or water)

Kurokawa, S.; Mihara, H.; Kurihara, T.; Esaki, N. Expression analysis of mammalian selenocysteine lyase (2004), Biomed. Res. Trace Elements, 15, 278-280.
Organisms: Mus musculus, Mus musculus C57BL/6
Protein: C57BL/6 [Mus musculus, Mus musculus C57BL/6]
Substrates and products: L-selenocysteine + reduced acceptor -> selenide + L-alanine + acceptor [Mus musculus, Mus musculus C57BL/6]
Source tissue: stomach (the levels of selenocysteine lyase in the stomach of 7 out of 8 mice fed a Se-supplemented diet are markedly lower than those of mice fed a Se-deficient diet) [Mus musculus]
Names used: SLC [Mus musculus]

Stadtman, T. Methanococcus vannielii selenium metabolism: purification and N-terminal amino acid sequences of a novel selenium-binding protein and selenocysteine lyase (2004), IUBMB Life, 56, 427-431.
Organisms: Methanococcus vannielii
Natural substrates and products: the enzyme catalyzes the elimination of an elemental form of selenium from free selenocysteine and delivers this selenium directly to selenophosphate synthetase

Heidenreich, T.; Wollers, S.; Mendel, R.R.; Bittner, F. Characterization of the NifS-like domain of ABA3 from Arabidopsis thaliana provides insight into the mechanism of molybdenum cofactor sulfuration (2005), J. Biol. Chem., 280, 4213-4218.
Organisms: Arabidopsis thaliana
Substrates and products: L-selenocysteine + reduced acceptor -> selenide + L-alanine + acceptor (the NifS-like domain of molybdenum cofactor sulfurase ABA3 also exhibits selenocysteine lyase activity, although L-selenocysteine is unlikely to be a natural substrate)
KM: 0.2 mM for L-selenocysteine (pH 9.3, 37°C)
Names used: ABA3-NifS (the NifS-like domain of molybdenum cofactor sulfurase ABA3 also exhibits selenocysteine lyase activity, although L-selenocysteine is unlikely to be a natural substrate)

Suzuki, K.T.; Kurasaki, K.; Suzuki, N. Selenocysteine beta-lyase and methylselenol demethylase in the metabolism of Se-methylated selenocompounds into selenide (2007), Biochim. Biophys. Acta, 1770, 1053-1061.
Organisms: Rattus norvegicus, Rattus norvegicus Wistar
Protein: Wistar [Rattus norvegicus, Rattus norvegicus Wistar]
Substrates and products: L-selenocysteine + reduced acceptor -> selenide + L-alanine + acceptor [Rattus norvegicus, Rattus norvegicus Wistar]; selenomethionine reduced acceptor -> methylselenole + selenide (only the 76Se selenomethionine and not 77Se selenomethionine is used as substrate in liver homogenates) [Rattus norvegicus, Rattus norvegicus Wistar]
Source tissue: liver [Rattus norvegicus]
Names used: L-selenocysteine selenide-lyase [Rattus norvegicus]; selenocysteine lyase [Rattus norvegicus]

Jafari, C.; Panzer, U.; Steinmetz, O.M.; Zahner, G.; Stahl, R.A.; Harendza, S. Enhanced expression of selenocysteine lyase in acute glomerulonephritis and its regulation by AP-1 (2006), Cell. Mol. Biol. Lett., 11, 424-437.
Organisms: Rattus norvegicus, Rattus norvegicus Sprague-Dawley
Protein: Sprague-Dawley [Rattus norvegicus, Rattus norvegicus Sprague-Dawley]
Substrates and products: D-cysteine + H2O -> sulfide + NH3 + pyruvate [Rattus norvegicus, Rattus norvegicus Sprague-Dawley]
Source tissue: kidney [Rattus norvegicus]
Cloning: expression in Escherichia coli into the pGEM-T Easy vector for sequencing, 5 constructs with deletions in the promoter region are subcloned into the promoterless luciferase expression vector [Rattus norvegicus]
Application: medicine (expression of selenocysteine lyase is higher in acute and lower in chronic glomerulonephritis, selenocysteine lyase is upregulated by IL1b in acute nephritis leading to the synthesis of selenoproteins, which act as oxygen radical scavengers and lead to the limitation and resolution of acute glomerular inflammation) [Rattus norvegicus]
Names used: L-selenocysteine selenide-lyase [Rattus norvegicus]; SCL [Rattus norvegicus]; selenocysteine lyase [Rattus norvegicus]

Banuelos, G.; LeDuc, D.L.; Pilon-Smits, E.A.; Terry, N. Transgenic Indian mustard overexpressing selenocysteine lyase or selenocysteine methyltransferase exhibit enhanced potential for selenium phytoremediation under field conditions (2007), Environ. Sci. Technol., 41, 599-605.
Organisms: Brassica juncea
Protein: L. Czern., wild type and transgenic line overexpressing selenocysteine lyase of Mus musculus
Substrates and products: L-selenocysteine + reduced acceptor -> selenide + L-alanine + acceptor
Localisation: chloroplast
Source tissue: leaf; root
Application: agriculture (Selenium contamination is one of the most serious problems in agriculture in Se-rich regions, cpSL transgenic plants can be used for Se phytoremediation under field conditions. Selenium accumulation is significantly enhanced in the shoots of the cpSL transgenic plants compared to wild typ. cpSL plants are more tolerant to the toxic sediment-soil than the wild type)
Names used: cpSL (chloroplastic selenocysteine lyase); L-selenocysteine selenide-lyase; selenocysteine lyase

Tobe, R.; Mihara, H.; Kurihara, T.; Esaki, N. Identification of proteins interacting with selenocysteine lyase (2009), Biosci. Biotechnol. Biochem., 73, 1230-1232.
Organisms: Mus musculus
Inhibitors (-): major urinary protein 1 (about 60% remaining relative enzyme activity); major urinary protein 2 (about 60% remaining relative enzyme activity)
Source tissue: liver
Names used: SCL; selenocysteine lyase

Poliak, P.; Van Hoewyk, D.; Obornik, M.; Zikova, A.; Stuart, K.D.; Tachezy, J.; Pilon, M.; Lukes, J. Functions and cellular localization of cysteine desulfurase and selenocysteine lyase in Trypanosoma brucei (2010), FEBS J., 277, 383-393.
Organisms: Trypanosoma brucei
Specific activity: 200 µmol/min/mg (knockdown of Nfs-like proteins, activity measured in mitochondrial fractions); 300 µmol/min/mg (knockdown of selenocysteine lyase, activity measured in mitochondrial fractions); 600 µmol/min/mg (activity measured in mitochondrial fractions); 1000 µmol/min/mg (knockdown of selenocysteine lyase, activity measured in cytosolic fractions); 1200 µmol/min/mg (knockdown of Nfs-like proteins, activity measured in cytosolic fractions); 1500 µmol/min/mg (activity measured in cytosolic fractions)
Localisation: cytoplasm; nucleus
Names used: SCL; selenocysteine lyase

Omi, R.; Kurokawa, S.; Mihara, H.; Hayashi, H.; Goto, M.; Miyahara, I.; Kurihara, T.; Hirotsu, K.; Esaki, N. Reaction mechanism and molecular basis for selenium/sulfur discrimination of selenocysteine lyase (2010), J. Biol. Chem., 285, 12133-12139.
Organisms: Rattus norvegicus
Protein: Scly (Q68FT9)
Inhibitors (-): L-cysteine (competitive inhibitor)
Ki: 9.6 mM for L-cysteine
Variants: C375A (mutation on the catalytically essential Cys-375 residue)
Subunits: dimer
Cloning: expression in Escherichia coli rosetta
Names used: SCL; selenocysteine lyase

Zafrilla, B.; Martinez-Espinosa, R.M.; Esclapez, J.; Perez-Pomares, F.; Bonete, M.J. SufS protein from Haloferax volcanii involved in Fe-S cluster assembly in haloarchaea (2010), Biochim. Biophys. Acta, 1804, 1476-1482.
Organisms: Haloferax volcanii, Haloferax volcanii DSM 3757
Protein: sufS (D4GYV5) [Haloferax volcanii, Haloferax volcanii DSM 3757]
Natural substrates and products: the enzyme is involved in Fe-S cluster assembly in haloarchaea [Haloferax volcanii, Haloferax volcanii DSM 3757]
Substrates and products: L-selenocysteine + reduced acceptor -> L-alanine + selenium + acceptor (the enzyme also shows cysteine desulfurase activity, that is 280fold lower than its selenocysteine lyase activity) [Haloferax volcanii, Haloferax volcanii DSM 3757]
Cofactors: pyridoxal 5'-phosphate [Haloferax volcanii]
Metals and ions: KCl (0-0.5 M KCl gives optimal activities at around 55-60°C.When the KCl concentration is increased to 2.5-3 M, this optimum temperature shifts to between 70-75°C) [Haloferax volcanii]
Activators (+): dithiothreitol (activity is strongly dependent on the presence of dithiothreitol, with activity increasing up to 46% when the reductant is present in the reaction mixture. Concentrations higher than 5 mM cause an inhibitory effect) [Haloferax volcanii]
Inhibitors (-): DTT (activity is strongly dependent on the presence of DTT, with activity increasing up to 46% when the reductant is present in the reaction mixture. Concentrations higher than 5 mM cause an inhibitory effect) [Haloferax volcanii]; L-cysteine (above 0.5 mM) [Haloferax volcanii]
KM: 0.97 mM for L-selenocysteine (pH 7.5, 65°C) [Haloferax volcanii]
Function: physiological function (the enzyme is involved in Fe-S cluster assembly in haloarchaea) [Haloferax volcanii]
Subunits: dimer (2 * 60200, SDS-PAGE) [Haloferax volcanii]; dimer (2 * 46800, calculated from sequence) [Haloferax volcanii]
Molecular weight: 46800 Da (2 * 46800, calculated from sequence) [Haloferax volcanii]; 60200 Da (2 * 60200, SDS-PAGE) [Haloferax volcanii]; 110000 Da (gel filtration) [Haloferax volcanii]
pH optimum: 7.5 (maximal activity is obtained in 50 mM phosphate buffer, pH 7.5, 2 M KCl at 65°C) [Haloferax volcanii]
pH range: 6.5-10 (pH 6.5: about 45% of maximal activity, pH 10.0: about 45% of maximal activity) [Haloferax volcanii]
Temperature optimum: 55-60 °C (0-0.5 M KCl gives optimal activities at around 55-60°C.When the KCl concentration is increased to 2.5-3 M, this optimum temperature shifts to 70-75°C) [Haloferax volcanii]; 65 °C (assay at) [Haloferax volcanii]; 70-75 °C (0-0.5 M KCl gives optimal activities at around 55-60°C.When the KCl concentration is increased to 2.5-3 M, this optimum temperature shifts to 70-75°C) [Haloferax volcanii]
Cloning: expression in Escherichia coli [Haloferax volcanii]
Names used: SufS [Haloferax volcanii]

Kurokawa, S.; Takehashi, M.; Tanaka, H.; Mihara, H.; Kurihara, T.; Tanaka, S.; Hill, K.; Burk, R.; Esaki, N. Mammalian selenocysteine lyase is involved in selenoprotein biosynthesis (2011), J. Nutr. Sci. Vitaminol., 57, 298-305.
Organisms: Homo sapiens, Mus musculus, Mus musculus C57/BL6, Rattus norvegicus
Natural substrates and products: L-selenocysteine + reduced acceptor -> selenide + L-alanine + acceptor [Mus musculus, Homo sapiens, Rattus norvegicus, Mus musculus C57/BL6]
Substrates and products: the enzyme is specific for L-selenocysteine versus L-cysteine on a molecular level, no activity with L-cysteine [Mus musculus, Homo sapiens, Mus musculus C57/BL6]; the enzyme is specific for L-selenocysteine versus L-cysteine on a molecular level, no activity with L-cysteine. Residue Cys375 sorts selenium from cysteine and directs it to the active site [Rattus norvegicus]
Function: the enzyme is involved in selenocysteine recovering from selenoproteins to be used for synthesis of new selenoproteins [Rattus norvegicus]
Expression: presence or absence of selenoproteins does not affect enzyme expression in HeLa cells [Homo sapiens]
Localisation: nucleus [Mus musculus, Homo sapiens, Rattus norvegicus]
Source tissue: HeLa cell [Homo sapiens]; kidney [Rattus norvegicus]; kidney (high expression level in nuclei of renal proximal tubules, less in distal tubules, no expression in glomerulus cells) [Mus musculus]; Leydig cell [Mus musculus, Homo sapiens, Rattus norvegicus]; liver [Mus musculus, Rattus norvegicus]; tissue expression pattern, cell-specific expression in kidney and liver, overview [Mus musculus]; seminiferous tubule (dominantly in Leydig cells and spermatids) [Mus musculus, Homo sapiens, Rattus norvegicus]; Sertoli cell (low enzyme level) [Mus musculus]; spermatid [Homo sapiens, Rattus norvegicus]; spermatid (high enzyme content and activity) [Mus musculus]; testis [Mus musculus, Homo sapiens, Rattus norvegicus]
Variants: HeLa cells transfected with enzyme-specific siRNA show decreased seleno-labeling efficiency of selenoproteins with selenoprotein P compared to the wild-type [Homo sapiens]
Cloning: recombinant expression in Escherichia coli strain BL21(DE3) [Rattus norvegicus]; recombinant expression of GFP-tagged enzyme in spermatids of mature testes of transgenic mice [Mus musculus]